Organism: Brucella abortus biovar 1 (strain 9-941)

Sub-pathway: malonyl-CoA from acetyl-CoA
Step 1 of 1: Acetyl-coenzyme A carboxylase carboxyl transferase subunit alpha, gene accA (BruAb1_2007), UniProt Q57AM5, EC 2.1.3.15
  N(6)-carboxybiotinyl-L-lysyl-[protein] + acetyl-CoA = N(6)-biotinyl-L-lysyl-[protein] + malonyl-CoA [RHEA:54728]
  Location: Cytoplasm
  Evidence for the pathway: by sequence model
Step 1 of 1: Acetyl-coenzyme A carboxylase carboxyl transferase subunit beta, gene accD (BruAb1_2082), UniProt Q57AF3, EC 2.1.3.15
  N(6)-carboxybiotinyl-L-lysyl-[protein] + acetyl-CoA = N(6)-biotinyl-L-lysyl-[protein] + malonyl-CoA [RHEA:54728]
  Location: Cytoplasm
  Function: Component of the acetyl coenzyme A carboxylase (ACC) complex. Biotin carboxylase (BC) catalyzes the carboxylation of biotin on its carrier protein (BCCP) and then the CO(2) group is transferred by the transcarboxylase to acetyl-CoA to form malonyl-CoA.
  Evidence for the pathway: by sequence model

Pathway: malonyl-CoA biosynthesis (lipid metabolism) in Brucella abortus biovar 1 (strain 9-941).
